EC 3.4.23.B8: human T-cell leukemia virus type 1 protease (BRENDA) (part 4 of 4)
Reaction: Processing at the authentic HIV-1 PR recognition site and release of the mature p17 matrix and the p24 capsid protein, as a result of the cleavage of the -SQNY-/-PIVQ- cleavage site.

Cloning:
- amplification of a HTLV-1 protease gene fragment by polymerase chain reaction and cloning it into a pUC plasmid vector. The protease gene fragment contains an open reading frame capable of encoding the active HTLV-1 protease. To express a fusion protein of beta-galactosidase linked with the HTLV-1 protease in Escherichia coli, a plasmid DNA is constructed by insering the HTLV-1 protease gen DNA into a procaryotic expression vector, pUEX-2, consisting of a lacZ gene directed by a lambda phage Pr promoter and designated pUEX-pro. The fusion protein is successfully expressed; Human T-cell leukemia virus type I [Saiga 1993]
- construction of a pET19-based expression clone containing HTLV-1 protease fused to a decahistidine-containing leader peptide, expression in Escherichia coli, autoprocessing of the purified fusion protein yields a 14000 Da protease; Human T-cell leukemia virus type I [Ding 1998b]
- expressed in Escherichia coli Rosetta2(DE3)pLysS cells; Human T-cell leukemia virus type I [Satoh 2010]
- expression of mutant L40I which prevents autolysis and enhances enzyme stability and substrate cleavage, in Escherichia coli; Human T-cell leukemia virus type I [Kumada 2011]
- expression of truncated enzyme forms in Escherichia coli; Human T-cell leukemia virus type I [Hayakawa 1992]
- expression of wild-type and mutant enzyme in Escherichia coli strain BL21(DE3); Human T-cell leukemia virus type I [Herger 2004]
- expression of wild-type and mutant enzymes as maltose-binding protein fusion proteins; Human T-cell leukemia virus type I [Kadas 2004]

Purification:
- HTLV1-protease and HTLV-I protease fused to the 27 amino acid pET10-b histidine tag; Human T-cell leukemia virus type I [Ding 1998a]
- pET19-based expression clone containing HTLV-1 protease fused to a decahistidine-containing leader peptide; Human T-cell leukemia virus type I [Ding 1998b]
- Q Sepharose column chromatography and SP Sepharose column chromatography; Human T-cell leukemia virus type I [Satoh 2010]
- recombinant enzyme from inclusion bodies; Human T-cell leukemia virus type I [Kadas 2004]

Renaturation:
- recombinant enzyme from inclusion bodies by dialysis; Human T-cell leukemia virus type I [Kadas 2004]
- the purified unfolded HTLV-1 PR is refolded by dialysis against 15 mM sodium acetate (pH 3.0), 5% (w/v) PEG 300, and 5 mM dithiothreitol; Human T-cell leukemia virus type I [Satoh 2010]

Application:
- drug development (enzyme HTLV-1 PR enzyme is an attractive drug target for anti-cancer drug design and treatment, structure-based drug discovery, overview); Human T-cell leukemia virus type I [Selvaraj 2015]
- medicine (HTLV-1 is associated with a number of human diseases. HTLV-1 is a potential target for chemotherapy); Human T-cell leukemia virus type I [Tözser 2000]
- medicine (currently employed HIV protease inhibitors can not be used to treat HTLV infections); Human T-cell leukemia virus type I [Ding 1998a]
- medicine (the enzyme is an attractive target for inhibitor design); Human T-cell leukemia virus type I [Shuker 2003]

Names used:
- belongs to the leukemic proteases; Human T-cell leukemia virus type I [Herger 2004]
- C2A HTLV-1 PR (chemically synthesized mutant of HTLV-1 protease); Human T-cell leukemia virus type I [Naka 2006]
- HTLV-1 PR; Human T-cell leukemia virus type I [Alvarez 2006, Li 2005, Satoh 2010, Kuhnert 2015, Selvaraj 2015]
- HTLV-1 protease; Human T-cell leukemia virus type I [Bagossi 2005, Naka 2006, Tatsumi 2010, Kuhnert 2015, Kheirabadi 2016]
- HTLV-I PR; Human T-cell leukemia virus type I [Kadas 2004]
- HTLV-I protease; Human T-cell leukemia virus type I [Herger 2004, Kadas 2004, Zhang 2008, Naka 2006, Kimura 2007, Nguyen 2008]
- human T cell leukemia virus PR; Human T-cell leukemia virus type I [Li 2005]
- human T cell leukemia virus protease; Human T-cell leukemia virus type I [Alvarez 2006, Li 2005]
- human T-cell leukemia virus type 1 protease; Human T-cell leukemia virus type I [Kadas 2004]
- human T-lymphotropic virus type I protease; Human T-cell leukemia virus type I [Herger 2004]

References:
[Ding 1998a] Ding, Y.S.; Rich, D.H.; Ikeda, R.A. Substrates and inhibitors of human T-cell leukemia virus type I protease (1998), Biochemistry, 37, 17514-17518.
[Hayakawa 1992] Hayakawa, T.; Misumi, Y.; Kobayashi, M.; Yamamoto, Y.; Fujisawa, Y. Requirement of N- and C-terminal regions for enzymatic activity of human T-cell leukemia virus type I protease (1992), Eur. J. Biochem., 206, 919-925.
[Tözser 2000] Tözser, J.; Zahuczky, G.; Bagossi, P.; Louis, J.M.; Copeland, T.D.; Oroszlan, S.; Harrison, R.W.; Weber, I.T. Comparison of the substrate specificity of the human T-cell leukemia virus and human immunodeficiency virus proteinases (2000), Eur. J. Biochem., 267, 6287-6295.
[Saiga 1993] Saiga, A.; Tanaka, T.; Orita, S.; Sato, A.; Sato, S.; Hachisu, T.; Abe, K.; Kimura, Y.; Kondo, Y.; Fujiwara, T.; et al. Human T-cell leukemia virus type 1 protease protein expressed in Escherichia coli possesses aspartic proteinase activity (1993), Arch. Virol., 128, 195-210.
[Ding 1998b] Ding, Y.S.; Owen, S.M.; Lal, R.B.; Ikeda, R.A. Efficient expression and rapid purification of human T-cell leukemia virus type 1 protease (1998), J. Virol., 72, 3383-3386.
[Shuker 2003] Shuker, S.B.; Mariani, V.L.; Herger, B.E.; Dennison, K.J. Understanding HTLV-I Protease (2003), Chem. Biol., 10, 373-380.
[Bagossi 2005] Bagossi, P.; Sperka, T.; Feher, A.; Kadas, J.; Zahuczky, G.; Miklossy, G.; Boross, P.; Toezser, J. Amino acid preferences for a critical substrate binding subsite of retroviral proteases in type 1 cleavage sites (2005), J. Virol., 79, 4213-4218.
[Herger 2004] Herger, B.E.; Mariani, V.L.; Dennison, K.; Shuker, S.B. The 10 C-terminal residues of HTLV-I protease are not necessary for enzymatic activity (2004), Biochem. Biophys. Res. Commun., 320, 1306-1308.
[Alvarez 2006] Alvarez, E.; Castello, A.; Menendez-Arias, L.; Carrasco, L. HIV protease cleaves poly(A)-binding protein (2006), Biochem. J., 396, 219-226.
[Kadas 2004] Kadas, J.; Weber, I.T.; Bagossi, P.; Miklossy, G.; Boross, P.; Oroszlan, S.; Toezser, J. Narrow substrate specificity and sensitivity toward ligand-binding site mutations of human T-cell Leukemia virus type 1 protease (2004), J. Biol. Chem., 279, 27148-27157.
[Li 2005] Li, M.; Laco, G.S.; Jaskolski, M.; Rozycki, J.; Alexandratos, J.; Wlodawer, A.; Gustchina, A. Crystal structure of human T cell leukemia virus protease, a novel target for anticancer drug design (2005), Proc. Natl. Acad. Sci. USA, 102, 18332-18337.
[Zhang 2008] Zhang, M.; Nguyen, J.T.; Kumada, H.O.; Kimura, T.; Cheng, M.; Hayashi, Y.; Kiso, Y. Synthesis and activity of tetrapeptidic HTLV-I protease inhibitors possessing different P(3)-cap moieties (2008), Bioorg. Med. Chem., 16, 5795-5802.
[Naka 2006] Naka, H.; Teruya, K.; Bang, J.K.; Aimoto, S.; Tatsumi, T.; Konno, H.; Nosaka, K.; Akaji, K. Evaluations of substrate specificity and inhibition at PR/p3 cleavage site of HTLV-1 protease (2006), Bioorg. Med. Chem. Lett., 16, 3761-3764.
[Kimura 2007] Kimura, T.; Nguyen, J.T.; Maegawa, H.; Nishiyama, K.; Arii, Y.; Matsui, Y.; Hayashi, Y.; Kiso, Y. Chipping at large, potent human T-cell leukemia virus type 1 protease inhibitors to uncover smaller, equipotent inhibitors (2007), Bioorg. Med. Chem. Lett., 17, 3276-3280.
[Nguyen 2008] Nguyen, J.T.; Zhang, M.; Kumada, H.O.; Itami, A.; Nishiyama, K.; Kimura, T.; Cheng, M.; Hayashi, Y.; Kiso, Y. Truncation and non-natural amino acid substitution studies on HTLV-I protease hexapeptidic inhibitors (2008), Bioorg. Med. Chem. Lett., 18, 366-370.
[Tatsumi 2010] Tatsumi, T.; Awahara, C.; Naka, H.; Aimoto, S.; Konno, H.; Nosaka, K.; Akaji, K. Evaluation of retro-inverso modifications of HTLV-1 protease inhibitors containing a hydroxyethylamine isoster (2010), Bioorg. Med. Chem., 18, 2720-2727.
[Satoh 2010] Satoh, T.; Li, M.; Nguyen, J.T.; Kiso, Y.; Gustchina, A.; Wlodawer, A. Crystal structures of inhibitor complexes of human T-cell leukemia virus (HTLV-1) protease (2010), J. Mol. Biol., 401, 626-641.
[Kumada 2011] Kumada, H.O.; Nguyen, J.T.; Kakizawa, T.; Hidaka, K.; Kimura, T.; Hayashi, Y.; Kiso, Y. Development of [Ile40]HTLV-I protease inhibition assay using novel fluorogenic and chromogenic substrate (2011), J. Pept. Sci., 17, 569-575.
[Kuhnert 2015] Kuhnert, M.; Blum, A.; Steuber, H.; Diederich, W.E. Privileged structures meet human T-cell leukemia virus-1 (HTLV-1) C2-symmetric 3,4-disubstituted pyrrolidines as nonpeptidic HTLV-1 protease inhibitors (2015), J. Med. Chem., 58, 4845-4850 .
[Kheirabadi 2016] Kheirabadi, M.; Maleki, J.; Soufian, S.; Hosseini, S. Design of new potent HTLV-1 protease inhibitors in silico study (2016), Mol. Biol. Res. Commun., 5, 19-30 .
[Selvaraj 2015] Selvaraj, C.; Omer, A.; Singh, P.; Singh, S. Molecular insights of protein contour recognition with ligand pharmacophoric sites through combinatorial library design and MD simulation in validating HTLV-1 PR inhibitors (2015), Mol. Biosyst., 11, 178-189 .